EC 2.4.1.12: cellulose synthase (UDP-forming) (BRENDA) (part 2 of 3)

Expression:
- EgraCesA1 gene expression is not upregulated in tension-stressed eucalyptus xylem cells, transcriptional regulation mechanisms of each EgraCesA genes, overview; Eucalyptus grandis [Lu 2008]
- transcriptional regulation mechanisms of each EgraCesA genes, overview; Eucalyptus grandis [Lu 2008]
- up-regulated (CesA inhibition by 2,6-dichlorobenzonitrile or Congo Red results in increased expression of all CesA genes, overview); Saprolegnia monoica [Fugelstad 2009]
- up-regulated (EgraCesA2 gene expression is upregulated in tension-stressed eucalyptus xylem cells); Eucalyptus grandis [Lu 2008]
- up-regulated (EgraCesA3 gene expression is upregulated in tension-stressed eucalyptus xylem cells); Eucalyptus grandis [Lu 2008]

Localisation:
- CesA2 might co-localize with microtubules in vivo; Saprolegnia monoica [Fugelstad 2012]
- actin filament; Saprolegnia monoica [Fugelstad 2012]
- cell wall; Arabidopsis thaliana [Taylor 2004]
- cell wall (secondary); Eucalyptus grandis [Lu 2008]
- cell wall secondary; Arabidopsis thaliana [Atanassov 2009]
- cytoplasm (co-localized with F-actin); Saprolegnia monoica [Fugelstad 2012]
- cytoplasmic membrane; Nicotiana tabacum, Hordeum vulgare, Komagataeibacter hansenii [Haass 1985, Becker 1995, Du 2016]
- endoplasmic reticulum (the cellulose synthase-containing compartment moves rapidly beneath sites of secondary wall synthesis, overview); Arabidopsis thaliana [Wightman 2009]
- Golgi apparatus; Oryza sativa [Kuribayashi 1992]
- inner membrane (associated, the membrane-associated domain of BcsB is required for cellulose synthesis); Cereibacter sphaeroides [Omadjela 2013]
- inner membrane (cellulose synthases are membrane-embedded glycosyltransferases. BcsB is a periplasmic protein that is anchored to the inner membrane via a single, C-terminal transmembrane helix. BcsA and BcsB are fused); Cereibacter sphaeroides [Morgan 2013]
- membrane; Saprolegnia monoica [Fugelstad 2009]
- membrane (bound); Arabidopsis thaliana [Timmers 2009]
- membrane (integral membrane protein with cytoplasmic loops); Shorea parvifolia [Lau 2009]
- microsome; Arabidopsis thaliana [Atanassov 2009]
- microtubule (cortical, the cellulose synthase-containing compartment moves rapidly beneath sites of secondary wall synthesis, overview); Arabidopsis thaliana [Wightman 2009]
- nucleolus (co-localized with F-actin); Saprolegnia monoica [Fugelstad 2012]
- nucleoplasm (co-localized with F-actin); Saprolegnia monoica [Fugelstad 2012]
- plasma membrane; Arabidopsis thaliana, Eucalyptus grandis [Atanassov 2009, Lu 2008]
- plasma membrane (transmembrane structure, the catalytic site of cellulose synthase faces the cytosol, two polypeptides with their catalytic sites juxtapose to form a functional enzyme unit solving the problem of having to rotate the chain by 180° after each glucosyl residue addition, overview); Hordeum vulgare, Arabidopsis thaliana, Oryza sativa [Sandhu 2009]

Source tissue:
- comparisons of morphologies of wild-type and mutant plant embryos and seedlings, overview; Arabidopsis thaliana [Daras 2009]
- callus; Nicotiana tabacum [Haass 1985]
- cell culture; Oryza sativa [Kuribayashi 1992]
- cotyledon; Arabidopsis thaliana [Daras 2009]
- leaf; Hordeum vulgare [Becker 1995]
- mycelium; Saprolegnia monoica [Nodet 1990, Girard 1991, Fugelstad 2009]
- root; Arabidopsis thaliana [Wightman 2009]
- seed; Lupinus albus [Larsen 1974]
- seed (m-RNA expression high in developing seedlings and low in later growth stages); Arabidopsis sp. [Fagard 2000]
- seedling; Arabidopsis thaliana [Daras 2009, Wightman 2009]
- seedling (CESA3 and CESA6 are undetectable in imbibed seeds and appear after germination); Arabidopsis thaliana [Desprez 2007]
- stem; Populus tremuloides, Arabidopsis thaliana, Shorea parvifolia, Eucalyptus grandis [Wu 2000, Taylor 2007, Lau 2009, Atanassov 2009, Lu 2008]
- stem (m-RNA expression high in elongating stems and low in stems where secondary wall synthesis takes place); Arabidopsis sp. [Fagard 2000]
- tuber; Solanum tuberosum [Obembe 2009]
- xylem; Populus tremuloides [Wu 2000]
- xylem (developing); Shorea parvifolia [Lau 2009]
- xylem (long, cylindrical cells, movement of the cellulose synthase complexes beneath the nascent secondary wall in developing xylem vessels, quantitative analysis, overview); Arabidopsis thaliana [Wightman 2009]
- xylem (of eucalyptus undergoing secondary cell wall biosynthesis); Eucalyptus grandis [Lu 2008]

Post-translational modification:
- phosphoprotein (AtCesA7 is phosphorylated in vivo at two serine residues in a region of hyper-variability between the cellulose synthase catalytic subunits. Full length endogenous CesA7 is degraded via a proteasome dependant pathway in whole plant extracts. Phosphorylation of the catalytic subunits may target them for degradation via a proteasome dependant pathway. This is a possible mechanism by which plants regulate the relative levels of the three proteins whose specific interaction are required to form an active cellulose synthase complex); Arabidopsis thaliana [Taylor 2007]

Variants:
- deletion of the enzyme's N-terminal RING-finger domain almost completely abolishes fiber formation but not cellulose biosynthetic activity; Populus tremula x Populus tremuloides [Purushotham 2016]
- entire or deleted EgraCesA promoter::GUS reporter gene chimeras are constructed and introduced into Nicotiana tabacum using the Agrobacterium tumefaciens-mediated leaf disc transformation method, expression analysis, regulation, overview; Eucalyptus grandis [Lu 2008]
- recombinant expression of genes csr2 and csr4in antisense orientation in transgenic Solanum tuberosum lines csr21 and csr48, and as double transformants. Medium-level downregulation of the CesA2 mRNA is observed in the csr2 tubers, but phenotypes may more likely be the result of downregulation of other CesA genes by siRNAs and not the result of downregulation of CesA2, overview; Solanum tuberosum [Obembe 2009]
- C37A (site-directed mutagenesis of the RING-motif leading to slightly decreased interaction with other CESA proteins, overview); Arabidopsis thaliana [Timmers 2009]
- C37A/C56A (site-directed mutagenesis of the RING-motif leading to decreased interaction with other CESA proteins, overview); Arabidopsis thaliana [Timmers 2009]
- C37A/C64A C37A/C79A (site-directed mutagenesis of the RING-motif leading to decreased interaction with other CESA proteins, overview); Arabidopsis thaliana [Timmers 2009]
- C56A (site-directed mutagenesis of the RING-motif leading to slightly decreased interaction with other CESA proteins, overview); Arabidopsis thaliana [Timmers 2009]
- C56A/C64A (site-directed mutagenesis of the RING-motif leading to decreased interaction with other CESA proteins, overview); Arabidopsis thaliana [Timmers 2009]
- C56A/C79A C64A/C79A (site-directed mutagenesis of the RING-motif leading to decreased interaction with other CESA proteins, overview); Arabidopsis thaliana [Timmers 2009]
- C64A (site-directed mutagenesis of the RING-motif leading to slightly decreased interaction with other CESA proteins, overview); Arabidopsis thaliana [Timmers 2009]
- C79A (site-directed mutagenesis of the RING-motif leading to slightly decreased interaction with other CESA proteins, overview); Arabidopsis thaliana [Timmers 2009]
- G998B (stable to the inhibitors: isoxaben and 5-tert-butyl-carbamoyloxy-3-(3-trifluormethyl)phenyl-4-thiazolidinone); Arabidopsis sp. [Scheible 2001]
- P578S (identification of thanatos, a semidominant mutant of Arabidopsis thaliana with impaired growth of seedlings due to a mutation in the catalytic domain of cellulose synthase 3, homozygous seedlings of than germinate and grow but do not survive, while heterozygous plants are dwarfed and display a radially swollen root phenotype, cellulose content is reduced by approximately one-fifth in heterozygous and by two-fifths in homozygous plants, overview. Gene dosage-dependent expression of the AtCesA3 mutant gene in wild-type Arabidopsis thaliana plants results in a than dominant-negative phenotype. The mutation alters the structure of the CESA3 catalytic domain); Arabidopsis thaliana [Daras 2009]
- T942I (stable to the inhibitors: isoxaben and 5-tert-butyl-carbamoyloxy-3-(3-trifluormethyl)phenyl-4-thiazolidinone); Arabidopsis sp. [Scheible 2001]
- the naturally occuring irx3-1 and irx5-2 mutations are caused by premature stop codons that result in protein truncation of CESA7 and CESA4, respectively. In the naturally occuring irx3-1 background, interaction between CESA4 and CESA8 is greatly reduced, and the proteins fail to localize to the plasma membrane. Cellulose contents of mutant lines irx5 and irx1 plants recombinantly expressing CESA8 and CESA4, irx5-2:STREP-CESA4 and irx1-1:STREPCESA8, are much lower than wild-type and as such are not fully functional. Recombinant mutant irx3-1 plants expressing STREP-CESA7 and His/FLAGCESA7 in a dual tag system have wild-type cellulose content and xylem phenotypes, overview. irx3-1:STREP-CESA7-irx3-1:His/FLAG-CESA7 crossed plants phenotype, overview; Arabidopsis thaliana [Atanassov 2009]

Subunits:
- CesA isozymes all contains the D,D,D,QXXRW signature, their N-terminal ends exhibited oomycete-specific domains, i.e. Pleckstrin homology domains, or conserved domains of an unknown function together with additional putative transmembrane domains; Saprolegnia monoica [Fugelstad 2009]
- SpCesa1 contains an N-terminal cysteine-rich zinc binding domain, seven putative transmembrane helices, four U-motifs containing the conserved siganture DDDQXXRW, 1 conserved and two hypervariable regions; Shorea parvifolia [Lau 2009]
- existence of binding sites for three distinct CESA subunits in primary wall cellulose synthase complexes, with two positions being invariably occupied by CESA1 and CESA3, whereas at least three isoforms compete for the third position; Arabidopsis thaliana [Desprez 2007]
- secondary CESA proteins are organized in the rosette structure. Although all CESA proteins can interact with each other, only CESA4 is able to form homodimers; Arabidopsis thaliana [Timmers 2009]
- two CesA enzymes, Csr2 and Csr4, are located in the same cellulose synthase enzyme complex; Solanum tuberosum [Obembe 2009]
- x * 100000, SDS-PAGE; Populus tremula x Populus tremuloides [Purushotham 2016]
- x * 110500, calculated from amino acid sequence; Populus tremula x Populus tremuloides [Purushotham 2016]
- x * 130000, His6-tagged enzyme, SDS-PAGE; Arabidopsis thaliana [Yang 2020]
- x * 164000, SDS-PAGE; Cereibacter sphaeroides [Basu 2016]
- x * 93000 + x * 83000, subunits AcsB and AcsA, SDS-PAGE; Komagataeibacter hansenii [Du 2016]
- dimer (BcsA and BcsB form a 1:1 stoichiometric complex spanning approximately 150 A perpendicular and 55 A parallel to the membrane. The complex is divided into a cuboid-shaped membrane-spanning region sandwiched between large cytoplasmic and periplasmic domains. BcsA contains four N-terminal and four C-terminal transmembrane-helices separated by a large intracellular loop (4/5-loop) that forms a GT-domain (aa 128 to 368). transmembrane domains 3-8 form a narrow channel for the translocating polysaccharide and BcsA's intracellular C-terminus (aa 575 to 759) contains a 6-stranded beta-barrel and a highly curved alpha-helical region that attaches the beta-barrel to the GT-domain. BcsB is a dome-shaped, beta-strand rich, periplasmic protein. Its N-terminal region forms the tip of the dome, whereas the C-terminal transmembrane-anchor interacts with BcsA. Two amphipathic helices further stabilize its interaction with BcsA and the periplasmic water-membrane interface. Domain structures. Modeling, overview); Cereibacter sphaeroides [Morgan 2013]
- dimer (alphabeta, 1 * 83000 + 1 * 93000, SDS-PAGE); Komagataeibacter xylinus [Chen 1999]
- dimer (recombinant catalytic domains of rice CesA8 cellulose synthase form dimers reversibly as the fundamental scaffold units of architecture in the synthase complex. The monomer is a two-domain, elongated structure, with the smaller domain coupling two monomers into a dimer. The catalytic core of the monomer is accommodated only near its center, with the plant-specific sequences occupying the small domain and an extension distal to the catalytic domain, structure comparison and modeling, overview. Proposed role for dimers in particle rosette assembly); Oryza sativa [Olek 2014]
- homodimer (isozyme CESA4); Arabidopsis thaliana [Timmers 2009]
- monomer (isozyme CESA7); Arabidopsis thaliana [Timmers 2009]
- monomer (isozyme CESA8); Arabidopsis thaliana [Timmers 2009]
- More cellulose synthase A is a catalytic component of the cellulose synthase complex. Mass spectrometric analysis of purified cellulose synthase components, His- and STREP-tagged CESA4, CESA7, and CESA8 from irx1-1, irx3-1, and irx5-2 mutant plants, overview; Arabidopsis thaliana [Atanassov 2009]

Molecular weight:
- 83000 Da (alphabeta, 1 * 83000 + 1 * 93000, SDS-PAGE); Komagataeibacter xylinus [Chen 1999]
- 93000 Da (alphabeta, 1 * 83000 + 1 * 93000, SDS-PAGE); Komagataeibacter xylinus [Chen 1999]

pH optimum:
- 6 (assay at); Saprolegnia monoica [Girard 1991, Fugelstad 2009]
- 7; Populus tremula x Populus tremuloides [Purushotham 2016]
- 7.2-8.5; Lupinus albus [Larsen 1974]
- 7.5 (assay at); Nicotiana tabacum [Haass 1985]
- 7.6-8; Gossypium hirsutum [Li 1993]
- 8; Oryza sativa [Kuribayashi 1992]
- 8.3; Komagataeibacter xylinus [Glaser 1958]
- 8.5; Hordeum vulgare [Becker 1995]

pH range:
- 6.5-8.3 (pH 6.5: 13% of activity maximum, pH 7.5: 39% of activity maximum, pH 8.3: activity maximum, enzyme is not tested under more alkaline conditions because of instability of UDPglucose); Komagataeibacter xylinus [Glaser 1958]

Temperature optimum:
- 20 °C; Hordeum vulgare [Becker 1995]
- 25 °C (assay at); Nicotiana tabacum [Haass 1985]
- 27 °C (assay at); Saprolegnia monoica [Girard 1991]
- 29 °C (assay at); Komagataeibacter xylinus [Glaser 1958]
- 30 °C (assay at); Oryza sativa [Kuribayashi 1992]
- 35 °C; Populus tremula x Populus tremuloides [Purushotham 2016]
- 37 °C (assay at); Cereibacter sphaeroides [Omadjela 2013]

Thermal stability:
- 25 °C (after 1 h more than half of activity of the solubilized form is lost); Komagataeibacter xylinus [Chen 1999]
- 30 °C (rather labile); Komagataeibacter xylinus [Aloni 1983]
- 35 °C (quickly loses its in vitro activity beyond 35°C); Komagataeibacter xylinus [Chen 1999]
- 4 °C (after 16 h more than half of activity of the solubilized form is lost); Komagataeibacter xylinus [Chen 1999]

Stability:
- BcsA-B is catalytically active in a detergent-solubilized state; Cereibacter sphaeroides [Omadjela 2013]
- full length endogenous CesA7 is degraded via a proteasome dependant pathway in whole plant extracts. Phosphorylation of the catalytic subunits may target them for degradation via a proteasome dependant pathway. This is a possible mechanism by which plants regulate the relative levels of the three proteins whose specific interaction are required to form an active cellulose synthase complex; Arabidopsis thaliana [Taylor 2007]
- repeated freezing and thawing, substantial loss of activity; Komagataeibacter xylinus [Aloni 1983]
- when the protein is boiled in lithium dodecyl sulfate there is no detection of the 83000 Da polypeptide on the polyacrylamide gel, so the sample has to be incubated on ice; Komagataeibacter xylinus [Chen 1999]

Storage:
- -70°C, in liquid N2, stable; Komagataeibacter xylinus [Aloni 1983]
- 0°C, stable for several days; Oryza sativa [Kuribayashi 1992]
- 4°C, 1% digitonin, solubilized enzyme is stable for at least several h; Komagataeibacter xylinus [Aloni 1983]

Crystal structure:
- plant-conserved region, sitting drop vapor diffusion method, using 0.06 M Na2HPO4, 1.34 M K2HPO4, or 0.96 M trisodium citrate/dihydrate, pH 7.0; Oryza sativa Japonica Group [Rushton 2017]
- purified recombinant native and selenomethionine -labeled complex of BcsA and BcsB containing a translocating polysaccharide, from 30% PEG 200, 0.1 M MES, pH 6.5, and 50 mM NaCl at 4°C, 7 days, X-ray diffraction structure determination and analysis, modeling, overview; Cereibacter sphaeroides [Morgan 2013]
- solution X-ray scattering of monomeric and dimeric catalytic subunits with or without bound substrate UDP-glucose; Oryza sativa [Olek 2014]

Cloning:
- CesA and Csl genes, detailed phylogenetic analysis, overview; Arabidopsis thaliana, Sorghum bicolor, Oryza sativa, Phaeodactylum tricornutum, Vitis vinifera, Populus trichocarpa, Selaginella moellendorffii [Yin 2009]
- CesA2, expression in Escherichia coli strain BL21(DE3) and in human U2OS osteosarcoma cells as GFP-tagged enzyme using the pCDNA6.2/GW/C-EmGFP vector; Saprolegnia monoica [Fugelstad 2012]
- construction of a phylogeny-based CesA nomenclature for the Populus CesA gene family, aligning it with the enzyme family from Arabidopsis thaliana, phylogenetic analysis, overview; Populus x canadensis, Populus alba, Populus tremula, Populus deltoides, Populus tremula x Populus alba, Populus nigra, Populus trichocarpa, Populus tremuloides, Populus trichocarpa x Populus deltoides, Populus tremula x Populus tremuloides, Populus euphratica, Populus x tomentiglandulosa, Populus simonii, Populus balsamifera [Kumar 2009]
- expressed in Escherichia coli C41 cells; Cereibacter sphaeroides [Basu 2016]
- expressed in Escherichia coli Rosetta2 (DE3) cells; Oryza sativa Japonica Group [Rushton 2017]
- expressed in Pichia pastoris; Populus tremula x Populus tremuloides [Purushotham 2016]
- expressed in Saccharomyces cerevisiae strain InvSc1; Arabidopsis thaliana [Yang 2020]
- expression in Arabidopsis Col-0; Arabidopsis sp. [Scheible 2001]
- expression in Escherichia coli; Komagataeibacter xylinus [Saxena 1997]
- expression of a PtCesAP-GUS fusion protein in Agrobacterium tumefaciens C58/pMP90; Populus tremuloides [Wu 2000]
- expression of DNA in lambda phage; Populus tremuloides [Wu 2000]
- expression of His- and STREP-tagged CESA4, CESA7, and CESA8 in Arabidopsis thaliana using the Agrobacterium tumefaciens transfection nethod in the mutant lines are irx1-1, irx3-1, and irx5-2 Arabidopsis thaliana; Arabidopsis thaliana [Atanassov 2009]
- gene cesA, genotyping, quantitative real-time PCR assays, overview; Arabidopsis thaliana [Daras 2009]
- gene cesA2, DNA and amino acid sequence determination and analysis, sequence comparison and phylogenetic analysis; Saprolegnia monoica [Fugelstad 2009]
- gene cesA4, DNA and amino acid sequence determination and analysis, sequence comparison and phylogenetic analysis; Saprolegnia monoica [Fugelstad 2009]
- gene EgraCesA1, DNA and amino acid sequence determination and analysis, gene structure and genomic organization; Eucalyptus grandis [Lu 2008]
- gene EgraCesA2, DNA and amino acid sequence determination and analysis, gene expression directed by the EgraCesA2 promoter or its deletions reveal several negative and positive regulatory regions controlling gene expression in xylem or phloem, a region is likely to contain mechanical stress-responsive elements, gene structure and genomic organization, overview; Eucalyptus grandis [Lu 2008]
- gene EgraCesA3, DNA and amino acid sequence determination and analysis, gene expression directed by the EgraCesA3 promoter or its deletions reveal several negative and positive regulatory regions controlling gene expression in xylem or phloem, a region is likely to contain mechanical stress-responsive elements, gene structure and genomic organization, overview; Eucalyptus grandis [Lu 2008]
- gene SpCesa1, from developing xylem, DNA and amino acid sequence determination and analysis, sequence comparison and phylogenetic analysis; Shorea parvifolia [Lau 2009]
- genes cslF and cslH, native expression under the control of a constitutive promoter, recombinant expression of Hordeum vulgare CslH gene in Arabidopsis thaliana leads to the deposition of mixed-linked beta-glucan in the cell wall, which do not contains this polysaccharide in Arabidopsis thaliana; Hordeum vulgare [Sandhu 2009]
- genes cslF and cslH, native expression under the control of a constitutive promoter, the genome contains a cluster of rice CslF genes, recombinant expression of Oryza sativa CslF genes in Arabidopsis thaliana leads to the deposition of mixed-linked beta-glucan in the cell wall, which do not contains this polysaccharide in Arabidopsis thaliana; Oryza sativa [Sandhu 2009]
- genes csr2 and csr4, quantitative real-time RT-PCR assays with four CesA gene transcripts, CesA1, 2, 3, and 4, in the wild-type genetic background, and on the two antisense CesA gene transcripts, CesA2 and 4. The two CesA genes show different expression patterns in tubers, overview; Solanum tuberosum [Obembe 2009]
- interaction analysis between membrane-bound cellulose synthases using the yeast two-hybrid expression system in strain NMY51, confirmed by in planta by bimolecular fluorescence complementation assay, overview; Arabidopsis thaliana [Timmers 2009]
- recombinant expression of His-tagged subunits BcsA and B in Escherichia coli strain C43; Cereibacter sphaeroides [Morgan 2013]
- recombinant expression of subunits BcsA and B in Escherichia coli strain C43; Cereibacter sphaeroides [Omadjela 2013]
- usage of the CesA enzyme family from Arabidopsis thaliana for construction of a phylogeny-based CesA nomenclature for the Populus CesA gene family, aligning it with the enzyme family from Arabidopsis thaliana, phylogenetic analysis, overview; Arabidopsis thaliana [Kumar 2009]

Purification:
- Co-NTA column chromatography; Komagataeibacter hansenii [Du 2016]
- cobalt affinity column chromatography; Populus tremula x Populus tremuloides [Purushotham 2016]
- HiTrap column chromatography and Superdex 200 gel filtration; Oryza sativa Japonica Group [Rushton 2017]
- IRX3 ist tightly bound to the cell wall and can only be released using very harsh conditions. Triton X-100 and NP40 are most effective. No effect: Triton X-114, Tween 80, Brij 35, Brij 58, CHAPS, octyl beta-glucoside, octyl beta-thioglucopyranoside; Arabidopsis thaliana [Taylor 2004]
- native oligomers partially from microsomes as fragments of the cellulose synthase complex by dual epitope tagging of the CESA7 protein, selection for CESA multimers, overview. Recombinant His- and STREP-tagged CESA4, CESA7, and CESA8, as well as double mutant irx3-1:STREP-CESA7-irx3-1:His/FLAG-CESA7 from Arabidopsis thaliana irx1-1, irx3-1, and irx5-2 mutant plants by nickel and streptavidin affinity chromatography Arabidopsis thaliana; Arabidopsis thaliana [Atanassov 2009]
- Ni-agarose column chromatography; Arabidopsis thaliana [Yang 2020]
- Ni-NTA agarose column chromatography; Cereibacter sphaeroides [Basu 2016]
- recombinant His-tagged native and selenomethionine -labeled subunits BcsA and B from Escherichia coli strain C43 by nickel affinity chromatography and gel filtration; Cereibacter sphaeroides [Morgan 2013]

Application:
- analysis (antibodies against cotton Gossypium hirsutum Ces A3 are used to identify and localize Ces A proteins in Micrasterias denticulata); Gossypium hirsutum, Micrasterias denticulata [Nakashima 2006]

Names used:
- oomycete CesAs form a clade of their own; Saprolegnia monoica [Fugelstad 2009]
- the enzyme belongs to the cellulose synthase-like, Csl, family; Hordeum vulgare, Arabidopsis thaliana, Oryza sativa [Sandhu 2009]
- the enzyme belongs to the one cellulose synthase family CesA, the CesA family is part of the cellulose synthase superfamily together with nine cellulose synthase-like (Csl) families; Arabidopsis thaliana, Sorghum bicolor, Oryza sativa, Phaeodactylum tricornutum, Vitis vinifera, Populus trichocarpa, Selaginella moellendorffii [Yin 2009]
- AcsA (catalytic subunit); Komagataeibacter hansenii [Du 2016]
- AcsAB; Komagataeibacter hansenii [Du 2016]
- AcsB (accessory protein); Komagataeibacter hansenii [Du 2016]
- AtCesA7; Arabidopsis thaliana [Taylor 2007]
- BcsA-B; Cereibacter sphaeroides [Morgan 2013, Omadjela 2013, Basu 2016]
- cellulose synthase; Oryza sativa [Olek 2014]
- cellulose synthase 2; Saprolegnia monoica [Fugelstad 2012]
- cellulose synthase 3; Arabidopsis thaliana [Daras 2009]
- cellulose synthase A; Arabidopsis thaliana [Atanassov 2009]
- cellulose synthase A1; Gossypium hirsutum [Jacob-Wilk 2006]
- cellulose synthase A8; Oryza sativa Japonica Group [Rushton 2017]
- cellulose synthase complex; Arabidopsis thaliana [Atanassov 2009, Wightman 2009]
- cellulose synthase-8; Populus tremula x Populus tremuloides [Purushotham 2016]
- Ces A; Gossypium hirsutum, Micrasterias denticulata [Nakashima 2006]
- CesA; Phytophthora infestans, Shorea parvifolia, Arabidopsis thaliana, Sorghum bicolor, Oryza sativa, Phaeodactylum tricornutum, Vitis vinifera, Populus trichocarpa, Selaginella moellendorffii, Hordeum vulgare, Solanum tuberosum, Populus x canadensis, Populus alba, Populus tremula, Populus deltoides, Populus tremula x Populus alba, Populus nigra, Populus tremuloides, Populus trichocarpa x Populus deltoides, Populus tremula x Populus tremuloides, Populus euphratica, Populus x tomentiglandulosa, Populus simonii, Populus balsamifera [Grenville-Briggs 2008, Lau 2009, Yin 2009, Atanassov 2009, Sandhu 2009, Obembe 2009, Kumar 2009]
- CesA1; Shorea parvifolia, Eucalyptus grandis [Lau 2009, Lu 2008]
- CesA2; Saprolegnia monoica, Eucalyptus grandis [Fugelstad 2009, Lu 2008, Fugelstad 2012]
- CESA3; Arabidopsis thaliana, Eucalyptus grandis [Desprez 2007, Lu 2008, Daras 2009]
- CESA4; Arabidopsis thaliana, Saprolegnia monoica [Timmers 2009, Fugelstad 2009]
- CESA6; Arabidopsis thaliana [Singh 2008, Desprez 2007, Yang 2020]
- CESA7; Arabidopsis thaliana [Timmers 2009]
- CESA8; Arabidopsis thaliana, Oryza sativa, Oryza sativa Japonica Group, Populus tremula x Populus tremuloides [Timmers 2009, Olek 2014, Rushton 2017, Purushotham 2016]
- CSC; Arabidopsis thaliana [Atanassov 2009, Wightman 2009]
- CSLD3; Arabidopsis thaliana [Yang 2020]
- CslF; Hordeum vulgare, Oryza sativa [Sandhu 2009]
- CslH; Hordeum vulgare, Oryza sativa [Sandhu 2009]
- GhCesA1; Gossypium hirsutum [Jacob-Wilk 2006]
- GXY_04282; Komagataeibacter hansenii [Du 2016]
- inner membrane-associated bacterial cellulose synthase; Cereibacter sphaeroides [Morgan 2013, Omadjela 2013]
- IRX3; Arabidopsis thaliana [Taylor 2007]
- UDP-glucose-dependent beta-1,4-glucan synthase; Arabidopsis thaliana [Yang 2020]

References:
[Li 1993] Li, L.; Brown, R.M. beta-Glucan synthesis in cotton fibre. II. Regulation and kinetic properties of beta-glucan synthases (1993), Plant Physiol., 101, 1143-1148.
[Nodet 1990] Nodet, P.; Girard, V.; Fevre, M. Congo red inhibits in vitro beta-glucan synthases of Saprolegnia (1990), FEMS Microbiol. Lett., 69, 225-228.
[Kuribayashi 1992] Kuribayashi, I.; Kimura, S.; Morita, T.; Igaue, I. Characterization and Solubilization of ?-Glucan Synthases from Cultured Rice Cells. (1992), Biosci. Biotechnol. Biochem., 56, 388-393.
[Glaser 1958] Glaser, L. The synthesis of cellulose in cell-free extracts of Acetobacter xylinum (1958), J. Biol. Chem., 232, 627-636.
[Girard 1991] Girard, V.; Fevre, M.; Mayer, R.; Benziman, M. Cyclic diguanylic acid stimulates 1,4-beta-glucan synthase from Saprolegnia monoica (1991), FEMS Microbiol. Lett., 82, 293-296.
[Haass 1985] Haass, D.; Hackspacher, G.; Franz, G. Orientation of cell wall beta-glucan synthases in plasma membrane vesicles (1985), Plant Sci., 41, 1-9.
[Aloni 1983] Aloni, Y.; Cohen, R.; Benziman, M.; Delmer, D. Solubilization of the UDP-glucose:1,4-beta-D-glucan 4-beta-D-glucosyltransferase (cellulose synthase) from Acetobacter xylinum. A comparison of regulatory properties with those of the membrane-bound form of the enzyme (1983), J. Biol. Chem., 258, 4419-4423.
[Larsen 1974] Larsen, G.L.; Brummond, D.O. beta-(1->4)-D-glucan synthesis from UDP-[14C]-D-glucose by a solubilized enzyme from Lupinus albus (1974), Phytochemistry, 13, 361-365.
[Becker 1995] Becker, M.; Vincent, C.; Reid, J.S.G. Biosynthesis of (1,3)(1,4)-beta-glucan and (1,3)-beta-glucan in barley (Hordeum vulgare L.). Properties of the membrane-bound glucan synthases (1995), Planta, 195, 331-338.
[Chen 1999] Chen, H.P.; Brown, R.M., Jr. Thermal stability of the cellulose synthase complex of Acetobacter xylinum (1999), Cellulose, 6, 137-152.
[Fagard 2000] Fagard, M.; Desnos, T.; Desprez, T.; Goubet, F.; Refregier, G.; Mouille, G.; McCann, M.; Rayon, C.; Vernhettes, S.; Hofte, H. PROCUSTE1 encodes a cellulose synthase required for normal cell elongation specifically in roots and dark-grown hypocotyls of Arabidopsis (2000), Plant Cell, 12, 2409-2424.
[Saxena 1997] Saxena, I.M.; Brown, R.M., Jr. Identification of cellulose synthase(s) in higher plants: sequence analysis of processive beta-glycosyltransferases with the common motif 'D, D, D35Q(R,Q)XRW' (1997), Cellulose, 4, 33-49.
[Scheible 2001] Scheible, W.R.; Eshed, R.; Richmond, T.; Delmer, D.; Somerville, C. Modifications of cellulose synthase confer resistance to isoxaben and thiazolidinone herbicides in Arabidopsis Ixr1 mutants (2001), Proc. Natl. Acad. Sci. USA, 98, 10079-10084.
[Wu 2000] Wu, L.; Joshi, C.P.; Chiang, V.L. A xylem-specific cellulose synthase gene from aspen (Populus tremuloides) is responsive to mechanical stress (2000), Plant J., 22, 495-502.
[Taylor 2004] Taylor, N.G.; Gardiner, J.C.; Whiteman, R.; Turner, S.R. Cellulose synthesis in the Arabidopsis secondary cell wall (2004), Cellulose, 11, 329-338.
[Nakashima 2006] Nakashima, J.; Heathman, A.; Brown, R.M. Antibodies against a Gossypium hirsutum recombinant cellulose synthase (Ces A) specifically label cellulose synthase in Micrasterias denticulata (2006), Cellulose, 13, 181-190.
[Jacob-Wilk 2006] Jacob-Wilk, D.; Kurek, I.; Hogan, P.; Delmer, D.P. The cotton fiber zinc-binding domain of cellulose synthase A1 from Gossypium hirsutum displays rapid turnover in vitro and in vivo (2006), Proc. Natl. Acad. Sci. USA, 103, 12191-12196.
[Singh 2008] Singh, S.K.; Fischer, U.; Singh, M.; Grebe, M.; Marchant, A. Insight into the early steps of root hair formation revealed by the procuste1 cellulose synthase mutant of Arabidopsis thaliana (2008), BMC Plant Biol., 8, 57.
[Grenville-Briggs 2008] Grenville-Briggs, L.J.; Anderson, V.L.; Fugelstad, J.; Avrova, A.O.; Bouzenzana, J.; Williams, A.; Wawra, S.; Whisson, S.C.; Birch, P.R.; Bulone, V.; van West, P. Cellulose synthesis in Phytophthora infestans is required for normal appressorium formation and successful infection of potato (2008), Plant Cell, 20, 720-738.
[Taylor 2007] Taylor, N.G. Identification of cellulose synthase AtCesA7 (IRX3) in vivo phosphorylation sites - a potential role in regulating protein degradation (2007), Plant Mol. Biol., 64, 161-171.
[Desprez 2007] Desprez, T.; Juraniec, M.; Crowell, E.F.; Jouy, H.; Pochylova, Z.; Parcy, F.; Hoefte, H.; Gonneau, M.; Vernhettes, S. Organization of cellulose synthase complexes involved in primary cell wall synthesis in Arabidopsis thaliana (2007), Proc. Natl. Acad. Sci. USA, 104, 15572-15577.
[Lau 2009] Lau, E.; Ho, W.; Julaihi, A. Molecular cloning of cellulose synthase gene, SpCesa1 from developing xylem of Shorea parvifolia spp. parvifolia (2009), Biotechnology, 8, 416-424.
[Yin 2009] Yin, Y.; Huang, J.; Xu, Y. The cellulose synthase superfamily in fully sequenced plants and algae (2009), BMC Plant Biol., 9, 99-112.
[Timmers 2009] Timmers, J.; Vernhettes, S.; Desprez, T.; Vincken, J.; Visser, R.; Trindade, L. Interactions between membrane-bound cellulose synthases involved in the synthesis of the secondary cell wall (2009), FEBS Lett., 583, 978-982.
[Fugelstad 2009] Fugelstad, J.; Bouzenzana, J.; Djerbi, S.; Guerriero, G.; Ezcurra, I.; Teeri, T.; Arvestad, L.; Bulone, V. Identification of the cellulose synthase genes from the oomycete Saprolegnia monoica and effect of cellulose synthesis inhibitors on gene expression and enzyme activity (2009), Fungal Genet. Biol., 46, 759-767.
[Atanassov 2009] Atanassov, I.; Pittman, J.; Turner, S. Elucidating the mechanisms of assembly and subunit interaction of the cellulose synthase complex of Arabidopsis secondary cell walls (2009), J. Biol. Chem., 284, 3833-3841.
[Lu 2008] Lu, S.; Li, L.; Yi, X.; Joshi, C.; Chiang, V. Differential expression of three eucalyptus secondary cell wall-related cellulose synthase genes in response to tension stress (2008), J. Exp. Bot., 59, 681-695.
[Sandhu 2009] Sandhu, A.; Randhawa, G.; Dhugga, K. Plant cell wall matrix polysaccharide biosynthesis (2009), Mol. Plant, 2, 840-850.
[Daras 2009] Daras, G.; Rigas, S.; Penning, B.; Milioni, D.; McCann, M.C.; Carpita, N.C.; Fasseas, C.; Hatzopoulos, P. The thanatos mutation in Arabidopsis thaliana cellulose synthase 3 (AtCesA3) has a dominant-negative effect on cellulose synthesis and plant growth (2009), New Phytol., 184, 114-126.
[Wightman 2009] Wightman, R.; Marshall, R.; Turner, S. A cellulose synthase-containing compartment moves rapidly beneath sites of secondary wall synthesis (2009), Plant Cell Physiol., 50, 584-594.
[Obembe 2009] Obembe, O.; Jacobsen, E.; Vincken, J.; Visser, R. Differential expression of cellulose synthase (CesA) gene transcripts in potato as revealed by QRT-PCR (2009), Plant Physiol. Biochem., 47, 1116-1118.
[Kumar 2009] Kumar, M.; Thammannagowda, S.; Bulone, V.; Chiang, V.; Han, K.; Joshi, C.; Mansfield, S.; Mellerowicz, E.; Sundberg, B.; Teeri, T.; Ellis, B. An update on the nomenclature for the cellulose synthase genes in Populus (2009), Trends Plant Sci., 14, 248-254.
[Fugelstad 2012] Fugelstad, J.; Brown, C.; Hukasova, E.; Sundqvist, G.; Lindqvist, A.; Bulone, V. Functional characterization of the pleckstrin homology domain of a cellulose synthase from the oomycete Saprolegnia monoica (2012), Biochem. Biophys. Res. Commun., 417, 1248-1253.
[Morgan 2013] Morgan, J.L.W.; Strumillo, J.; Zimmer, J. Crystallographic snapshot of cellulose synthesis and membrane translocation (2013), Nature, 493, 181-186.
[Olek 2014] Olek, A.T.; Rayon, C.; Makowski, L.; Kim, H.R.; Ciesielski, P.; Badger, J.; Paul, L.N.; Ghosh, S.; Kihara, D.; Crowley, M.; Himmel, M.E.; Bolin, J.T.; Carpita, N.C. The structure of the catalytic domain of a plant cellulose synthase and its assembly into dimers (2014), Plant Cell, 26, 2996-3009.
[Omadjela 2013] Omadjela, O.; Narahari, A.; Strumillo, J.; Melida, H.; Mazur, O.; Bulone, V.; Zimmer, J. BcsA and BcsB form the catalytically active core of bacterial cellulose synthase sufficient for in vitro cellulose synthesis (2013), Proc. Natl. Acad. Sci. USA, 110, 17856-17861.
[Basu 2016] Basu, S.; Omadjela, O.; Gaddes, D.; Tadigadapa, S.; Zimmer, J.; Catchmark, J. Cellulose microfibril formation by surface-tethered cellulose synthase enzymes (2016), ACS Nano, 10, 1896-1907 .
[Yang 2020] Yang, J.; Bak, G.; Burgin, T.; Barnes, W.J.; Mayes, H.B.; Pena, M.J.; Urbanowicz, B.R.; Nielsen, E. Biochemical and genetic analysis identify CSLD3 as a beta-1,4-glucan synthase that functions during plant cell wall synthesis (2020), Plant Cell, 32, 1749-1767 .
[Rushton 2017] Rushton, P.S.; Olek, A.T.; Makowski, L.; Badger, J.; Steussy, C.N.; Carpita, N.C.; Stauffacher, C.V. Rice cellulose synthase A8 plant-conserved region is a coiled-coil at the catalytic core entrance (2017), Plant Physiol., 173, 482-494 .
[Du 2016] Du, J.; Vepachedu, V.; Cho, S.H.; Kumar, M.; Nixon, B.T. Structure of the cellulose synthase complex of Gluconacetobacter hansenii at 23.4 A resolution (2016), PLoS ONE, 11, e0155886 .
[Purushotham 2016] Purushotham, P.; Cho, S.; Diaz-Moreno, S.; Kumar, M.; Nixon, B.; Bulone, V.; Zimmer, J. A single heterologously expressed plant cellulose synthase isoform is sufficient for cellulose microfibril formation in vitro (2016), Proc. Natl. Acad. Sci. USA, 113, 11360-11365 .